ca-calmodulin-dependent protein kinase activation

Organism: Homo sapiens
Source: BioCarta (as imported by the Pathway Interaction Database) cacampathway

Steps (the source gives no order; links and order are inferred where one step's product is used by another):

Step 1: Complex assembly
CaM + calcium [cytoplasm] → CaM/Ca ++
Where:
  CaM = any of Similar to CaM1, Similar to CaM2, CaM1, CaM2 (CAMK2B), CaM3, Similar to CaM3
  CaM/Ca ++ = complex of CaM, calcium
Followed by: step 7, step 10, step 4, step 11, step 2

Step 2: Complex assembly
CAMKII (8) + 2 CaM/Ca ++ → CAMKII/CaM/Ca ++/CaM/Ca ++
Where:
  CAMKII (8) = complex of 8 CAMKII
  CAMKII = any of calcium/calmodulin-dependent protein kinase (CaM kinase) II alpha (CAMK2A), CaM2 (CAMK2B), calcium/calmodulin-dependent protein kinase (CaM kinase) II gamma (CAMK2G), calcium/calmodulin-dependent protein kinase (CaM kinase) II delta (CAMK2D)
  CAMKII/CaM/Ca ++/CaM/Ca ++ = complex of 2 CaM, 8 CAMKII, 2 calcium
Followed by: step 7, step 3

Step 3: Complex assembly
CAMKII/CaM/Ca ++/CaM/Ca ++ → CAMKII (8) {active} + 2 CaM/Ca ++
Where:
  CAMKII (8) {active} = complex of 8 CAMKII
Followed by: step 7, step 16, step 10, step 4, step 11, step 2

Step 4: Complex assembly
ca2+/calmodulin-dependent protein kinase (CAMK4) + CaM/Ca ++ → CamKIV/CaM/Ca ++
Where:
  CamKIV/CaM/Ca ++ = complex of calcium, ca2+/calmodulin-dependent protein kinase (CAMK4), CaM
Followed by: step 5

Step 5
CamKIV/CaM/Ca ++ → CamKIV/CaM/Ca ++ {active}
Where:
  CamKIV/CaM/Ca ++ {active} = complex of ca2+/calmodulin-dependent protein kinase (CAMK4), CaM, calcium
Followed by: step 6

Step 6
CamKIV/CaM/Ca ++ {active} → CamKIV/CaM/Ca ++ {active}
Followed by: step 12

Step 7: Complex assembly
CAMKII/CaM/Ca ++/CaM/Ca ++ + 2 CaM/Ca ++ → CAMKII/CaM/Ca ++/CaM/Ca ++/CaM/Ca ++/CaM/Ca ++
Where:
  CAMKII/CaM/Ca ++/CaM/Ca ++/CaM/Ca ++/CaM/Ca ++ = complex of 4 CaM, 8 CAMKII, 4 calcium
Followed by: step 8

Step 8
CAMKII/CaM/Ca ++/CaM/Ca ++/CaM/Ca ++/CaM/Ca ++ → CAMKII/CaM/Ca ++/CaM/Ca ++/CaM/Ca ++/CaM/Ca ++ {active}
Where:
  CAMKII/CaM/Ca ++/CaM/Ca ++/CaM/Ca ++/CaM/Ca ++ {active} = complex of 4 CaM, 8 CAMKII, 4 calcium
Followed by: step 9

Step 9
CREB (CREB1) → CREB (CREB1) {active}
Catalysed by: CAMKII/CaM/Ca ++/CaM/Ca ++/CaM/Ca ++/CaM/Ca ++ {active}

Step 10: Complex assembly
CaMKI + CaM/Ca ++ → CaMKI/CaM/Ca ++
Where:
  CaMKI = any of Calcium/calmodulin-dependent protein kinase IG, Calcium/calmodulin-dependent protein kinase I
  CaMKI/CaM/Ca ++ = complex of calcium, CaMKI, CaM
Followed by: step 14

Step 11: Complex assembly
CaMKK + CaM/Ca ++ → CaMKK/CaM/Ca ++
Where:
  CaMKK = any of CaMKK2-beta, CaMKK1-alpha
  CaMKK/CaM/Ca ++ = complex of calcium, CaMKK, CaM
Followed by: step 12, step 14

Step 12
CamKIV/CaM/Ca ++ {active} → CamKIV/CaM/Ca ++ {active}
Catalysed by: CaMKK/CaM/Ca ++
Followed by: step 13

Step 13
CREB (CREB1) → CREB (CREB1) {active}
Catalysed by: CamKIV/CaM/Ca ++ {active}

Step 14
CaMKI/CaM/Ca ++ → CaMKI/CaM/Ca ++ {active}
Catalysed by: CaMKK/CaM/Ca ++
Where:
  CaMKI/CaM/Ca ++ {active} = complex of calcium, CaMKI, CaM
Followed by: step 15

Step 15
CREB (CREB1) → CREB (CREB1) {active}
Catalysed by: CaMKI/CaM/Ca ++ {active}

Step 16
CREB (CREB1) → CREB (CREB1) {active}
Catalysed by: CAMKII (8) {active}

Genes (8): CAMK2A, CAMK2B, CAMK2D, CAMK2G, CAMK4, CAMKK1, CAMKK2, CREB1